BCORL1 (BCL6 corepressor like 1)
Homo sapiens, CollecTRI2

Regulator class: transcription cofactor
Content: signed links from curated resources and from text mining of abstracts (ExTRI2); counts in brackets are statements of an increase or a decrease

Activated targets (1):
- BCOR (BCL6 corepressor): ExTRI2 (2 up, 0 down); PMID 35596897, 32011345

Repressed targets (1):
- CDH1 (cadherin 1): ExTRI2 (0 up, 6 down); PMID 26648304, 26879601, 17379597
